9-hydroxymethylanthracene
Homo sapiens, Comparative Toxicogenomics Database, MeSH C049587

9-hydroxymethylanthracene binds to protein:
- ALB (PMID 16404478)
